LINC00526: innate immunity interactions
Curated in InnateDB. Organism: Homo sapiens.

- AES interacts with LINC00526 (physical association). two hybrid, PMID 25416956
- TRIM23 interacts with LINC00526 (physical association). two hybrid, PMID 25416956